Functional roles, each with the reactions it catalyses.

Ureidoglycolate hydrolase (EC 3.5.3.19)
  rxn00327: H2O + 2 H+ + Ureidoglycolate => CO2 + 2 NH3 + Glyoxalate

These steps belong to the SEED subsystem CBSS-205922.3.peg.1809.
Class: Clustering-based subsystems > Urate degradation